Organism: Homo sapiens

Regulation collected from pathway and interaction resources:
1. Signalling regulators without a cited paper, each activates [this complex]: BCAR1+CRK, PXN, RHOG [KEGG-MEDICUS]

Intercellular roles and location: intracellular

Target: DOCK1+ELMO1
Identifier: complex of Q14185_Q92556